A human gene variant entry

## Variations
  mutations; OmimVar: 607117

## Networks
  Chromosome cohesion and segregation (nt06512)

## Diseases
  Primary microcephaly (H00269)

This variant is MCPH1 mutation.
KEGG variant 79648v1, Homo sapiens
Type: Loss of function
Gene: MCPH1  microcephalin isoform 1

## References
  Farooq M et al. Craniosynostosis-microcephaly with chromosomal breakage and other abnormalities is caused by a truncating MCPH1 mutation and is allelic to premature chromosomal  condensation syndrome and primary autosomal recessive microcephaly type 1. Am J Med Genet A 152A:495-7 (2010) doi:10.1002/ajmg.a.33234
  Trimborn M et al. Misregulated chromosome condensation in MCPH1 primary microcephaly is mediated by condensin II. Cell Cycle 5:322-6 (2006) PMID:16434882
